TRPM2 (transient receptor potential cation channel subfamily M member 2)
Homo sapiens, PhosphoSitePlus regulatory sites

Protein type: Channel, calcium; EC 3.6.1.13; Hydrolase; Membrane protein, integral; Membrane protein, multi-pass; Transporter
UniProt: O94759

Modified sites with a known effect (3):
- S38 phosphorylation: SNLRRSNsSLFKSWR | function: activity, induced | PMID 38308841
- S39 phosphorylation: NLRRSNSsLFKSWRL | process: apoptosis, induced | note: induces Ca2+ entry and apoptosis | PMID 24337049
- K1216 ubiquitylation: VPTLASQkAAEEPDA | process: apoptosis, induced | note: lncTRPM2-AS blocks the ubiquitylation of TRPM2 and inhibits autophagy induced apoptosis | PMID 34903714
